Organism: Bos taurus
Type: enzyme
EC: 5.4.2.8
General function: Involved in phosphomannomutase activity
Specific function: Involved in the synthesis of the GDP-mannose and dolichol-phosphate-mannose required for a number of critical mannosyl transfer reactions.

Reactions
D-Mannose 1-phosphate <=> Mannose 6-phosphate

Associated metabolites
D-Mannose 1-phosphate

Pathways
Alpha-D-mannose 1-phosphate from D-fructose 6-phosphate: step 2/2; Fructose and Mannose Degradation (SMP0087197); GDP-alpha-D-mannose biosynthesis; Nucleotide-sugar biosynthesis

Protein: Phosphomannomutase 2 (gene PMM2, UniProt Q3SZJ9, BMDBP01128)